Ortholog: bone morphogenetic protein 1
KEGG ortholog K05502
Symbol: BMP1, TLD
EC: 3.4.24.19

[Diseases]
* Osteogenesis imperfecta (H00506)

[Functional classification]
* KEGG Orthology (KO) > Brite Hierarchies > Protein families: metabolism > Peptidases and inhibitors
* KEGG Orthology (KO) > Brite Hierarchies > Protein families: signaling and cellular processes > Cytokines and neuropeptides
* Enzymes > 3. Hydrolases > 3.4  Acting on peptide bonds (peptidases) > 3.4.24  Metalloendopeptidases > 3.4.24.19  procollagen C-endopeptidase
* Peptidases and inhibitors > Metallo peptidases > Family M12: astacin/adamalysin family
* Cytokines and neuropeptides > Cytokines > Transforming growth factors (RSTK binding)

[Genes in model organisms]
* Homo sapiens (human): BMP1
* Mus musculus (house mouse): Bmp1
* Rattus norvegicus (rat): Bmp1
* Danio rerio (zebrafish): bmp1b, bmp1a

[References]
* Mac Sweeney A et al. Structural basis for the substrate specificity of bone morphogenetic protein 1/tolloid-like metalloproteases. J Mol Biol 384:228-39 (2008) doi:10.1016/j.jmb.2008.09.029
